Organism: Homo sapiens
Source: CollecTRI2 (part 1 of 2)
Regulator class: candidate transcription cofactor
Content: signed links from curated resources and from text mining of abstracts (ExTRI2); counts in brackets are statements of an increase or a decrease

Activated targets (287):
- ABCA1: ExTRI2 (4 up, 1 down); PMID 21483097, 17235115, 20739291, 23764200, 20413849
- ABCB1: ExTRI2; PMID 36453415
- ABCC2: ExTRI2; PMID 30074800
- ADAM17: ExTRI2 (4 up, 1 down); PMID 36937050, 27372924, 26292319
- ADH1B: ExTRI2; PMID 31231206
- ADIPOQ: ExTRI2 (2 up, 0 down); PMID 28442988, 33441550
- ADIPOR1: ExTRI2 (2 up, 0 down); PMID 36077318
- ADNP: ExTRI2; PMID 19844808
- ADORA2A: ExTRI2; PMID 37899431
- ADRB2: ExTRI2; PMID 21757762
- AGER: ExTRI2 (3 up, 0 down); PMID 23164356, 18701698, 26391026
- AHI1: ExTRI2; PMID 37137912
- AHR: ExTRI2; PMID 35961580
- AIFM1: ExTRI2; PMID 23217327
- AIM2: ExTRI2; PMID 31301379
- AKT1: ExTRI2 (4 up, 0 down); PMID 10377346, 11746362, 24422402, 30957587, 17409235
- ALB: ExTRI2; PMID 24744315, 33397436
- ANO6: ExTRI2; PMID 36018189
- APH1B: ExTRI2; PMID 27240539
- APOA1: ExTRI2; PMID 24950691
- APOE (apolipoprotein E): ExTRI2 (3 up, 2 down); PMID 2976011, 19005074, 34987110, 12891668, 20739291, 29216448
- APP: ExTRI2 (113 up, 82 down); PMID 28533369, 28533411, 37176125, 15569405, 16916581, 22214483, 9375682, 19159235 and 227 more
- AQP4: ExTRI2; PMID 35695802, 36032783, 36819717, 29238290
- AQP5: ExTRI2 (2 up, 0 down); PMID 35884950
- ARNT: ExTRI2; PMID 18174159
- ATF3 (activating transcription factor 3): ExTRI2; PMID 24607962
- ATF6 (activating transcription factor 6): ExTRI2 (6 up, 1 down); PMID 31928492, 11551913, 12884750, 11406343, 15363492, 35609415, 23942054
- ATL2: ExTRI2; PMID 34522215
- AXL: ExTRI2; PMID 28904208
- BACE1: ExTRI2 (21 up, 12 down); PMID 36555791, 19196715, 26010758, 26345540, 30414017, 27372924, 17075903, 25663301 and 22 more
- BAX: ExTRI2 (2 up, 0 down); PMID 30196278, 30581978
- BCL2: ExTRI2 (3 up, 0 down); PMID 17067805, 23064259, 30581978
- BDNF: ExTRI2 (8 up, 6 down); PMID 28274822, 31877583, 28377712, 27545218, 29931895, 24667368, 20154710, 37285833 and 7 more
- BECN1: ExTRI2; PMID 29237927
- BMP6: ExTRI2; PMID 29129677
- C3AR1: ExTRI2; PMID 34162168
- CASP1: ExTRI2; PMID 32893437, 32521573
- CASP3: ExTRI2 (3 up, 1 down); PMID 24430238, 19187441, 10582585, 18184791
- CCL11: ExTRI2; PMID 27878757
- CCL2: ExTRI2 (2 up, 0 down); PMID 21129451, 32803224
- CCL3: ExTRI2; PMID 34162168
- CCR6 (C-C motif chemokine receptor 6): ExTRI2; PMID 32293531
- CCS: ExTRI2; PMID 21239495
- CD14 (CD14 molecule): ExTRI2; PMID 34162168
- CD200: ExTRI2; PMID 31277944
- CD59: ExTRI2; PMID 36871860
- CDH2: ExTRI2 (6 up, 2 down); PMID 32296844, 33608391, 16687212, 13678577, 16707106, 21146496, 13678586, 27795708
- CDH5 (cadherin 5): ExTRI2 (2 up, 1 down); PMID 36182964, 37782439, 22205609
- CDKN2A: ExTRI2; PMID 24263098
- CFL2: ExTRI2; PMID 35021178
- CHAT: ExTRI2 (4 up, 1 down); PMID 9278388, 25261598, 24732467, 25681520
- CHIT1: ExTRI2 (2 up, 0 down); PMID 26935740
- CLDN5: ExTRI2 (3 up, 1 down); PMID 29571873, 37782439, 34127651, 35880271
- CLEC6A: ExTRI2; PMID 36871860
- CLEC7A: ExTRI2; PMID 32293531
- CLU: ExTRI2 (2 up, 0 down); PMID 28558636, 20603455, 31612864
- CNTNAP1: ExTRI2; PMID 23748076
- COL6A3: ExTRI2; PMID 36871860
- CREB1: ExTRI2 (3 up, 0 down); PMID 37199774, 23064259, 31647947
- CREBBP: ExTRI2; PMID 16738488
- CSRP2: ExTRI2; PMID 37018887
- CST7: ExTRI2; PMID 32293531, 28904096
- CTH: ExTRI2; PMID 35609415
- CTNND2: ExTRI2; PMID 12531515
- CTSB: ExTRI2; PMID 10101252
- CTSD: ExTRI2 (2 up, 0 down); PMID 32440096, 28429406
- CTSS: ExTRI2; PMID 37801777
- CUTA: ExTRI2; PMID 25557959
- CXCL10: ExTRI2; PMID 30529693
- CXCL3: ExTRI2; PMID 31146911
- CXCL6: ExTRI2; PMID 36871860
- CYB5D2: ExTRI2; PMID 17007963
- CYBB: ExTRI2; PMID 34764721
- CYSLTR1: ExTRI2; PMID 34790737
- DBN1: ExTRI2; PMID 28398234, 37305050
- DDX17: ExTRI2; PMID 37239217
- DISC1: ExTRI2; PMID 26062786
- DKK1: ExTRI2 (2 up, 0 down); PMID 33068684, 35173711
- DKK2: ExTRI2; PMID 36599670
- DLG3: ExTRI2; PMID 29574717
- DLG4: ExTRI2 (4 up, 2 down); PMID 28852940, 34916926, 34087256, 34331969, 22997831, 36603748, 37305050, 32792660
- DLL1: ExTRI2 (4 up, 3 down); PMID 10932180, 9153393, 10821758, 12900443, 11193146
- DSG2: ExTRI2; PMID 26292319
- EBF3: ExTRI2; PMID 29298096
- EFNB2: ExTRI2; PMID 19176482, 16511561, 32541930
- EGFR: ExTRI2 (9 up, 2 down); PMID 25985800, 17716970
- EIF2AK3: ExTRI2 (4 up, 0 down); PMID 12163019, 12884750, 15363492, 11406343
- ENG (endoglin): ExTRI2; PMID 32541930
- EPHB2: ExTRI2 (2 up, 0 down); PMID 30899407, 22475621
- EPHX2: ExTRI2; PMID 31847859, 31176371
- EPOR: ExTRI2; PMID 24124607
- ERN1: ExTRI2 (4 up, 0 down); PMID 12884750, 15363492, 11406343, 11551913
- FABP7: ExTRI2; PMID 37688656
- FURIN: ExTRI2 (2 up, 0 down); PMID 35732869
- GFAP: ExTRI2 (9 up, 3 down); PMID 35154563, 30040726, 30472734, 30529693, 33425209, 24390566, 31084613, 24962158 and 5 more
- GFER (growth factor, augmenter of liver regeneration): ExTRI2; PMID 19679655, 25269795
- GJA1: ExTRI2; PMID 37898985
- GNAS: ExTRI2; PMID 9292885
- GRIN1: ExTRI2 (2 up, 1 down); PMID 24025330, 17222948, 34916926, 24858312
- GRIN2A: ExTRI2; PMID 28553223
- GRIN2B: ExTRI2 (4 up, 2 down); PMID 24025330, 24863668, 28553223, 28779977, 18691390, 24858312
- H6PD: ExTRI2; PMID 16937093
- HES5: ExTRI2 (2 up, 0 down); PMID 11193146, 11262239, 10821758, 14511111
- HLA-DQB2: ExTRI2 (2 up, 1 down); PMID 11755009, 21170472, 37358017
- HMOX1 (heme oxygenase 1): ExTRI2 (5 up, 0 down); PMID 37284249, 24345484, 24858858, 30878614, 36158543, 21872563, 38027768
- HNF4A: ExTRI2; PMID 26872378
- HNRNPF: ExTRI2; PMID 33994531
- HNRNPH1: ExTRI2; PMID 33994531
- HSP90B1: ExTRI2; PMID 11574534
- HSPA5: ExTRI2 (6 up, 1 down); PMID 10587643, 12163019, 23942054, 28819903, 26884997, 11574534, 11146649
- HTR3A: ExTRI2; PMID 37213217
- ICAM5: ExTRI2; PMID 16042544, 15452145
- IDE: ExTRI2 (6 up, 3 down); PMID 18445230, 22227962, 25662507, 36396721, 19019493, 21872563, 31849963, 25714973
- IFNA1: ExTRI2; PMID 24262201
- IFNG: ExTRI2 (2 up, 0 down); PMID 29604345, 26869183
- IGF1: ExTRI2 (2 up, 1 down); PMID 37199774, 20351102, 32719587
- IL17A: ExTRI2; PMID 36823558
- IL1B: ExTRI2 (6 up, 1 down); PMID 21235801, 24086523, 26549801, 21129451, 32587587
- IL1R1: ExTRI2; PMID 18996842
- IL4: ExTRI2 (2 up, 1 down); PMID 29604345, 25885682, 33269098
- IL4I1: ExTRI2; PMID 35897902
- IL6: ExTRI2; PMID 30201812, 23578460
- INS: ExTRI2; PMID 31529929
- INSR: ExTRI2 (2 up, 1 down); PMID 22443192, 24887203
- IREB2: ExTRI2; PMID 34953963
- IRS1: ExTRI2; PMID 23944054, 29604345
- IRS2 (insulin receptor substrate 2): ExTRI2; PMID 24887203
- ISCA1: ExTRI2; PMID 37578635
- ITGAM: ExTRI2; PMID 32583667
- ITGAX: ExTRI2 (2 up, 0 down); PMID 34162168, 33534581
- IVNS1ABP: ExTRI2; PMID 10637303
- KCNC4: ExTRI2; PMID 35359460
- KCNJ10: ExTRI2; PMID 34981861
- KCNN4: ExTRI2; PMID 28105015
- KDR: ExTRI2; PMID 22232015
- KEAP1: ExTRI2; PMID 32800555
- KL: ExTRI2; PMID 32964663
- KLF5: ExTRI2; PMID 35883144
- LCN2: ExTRI2; PMID 31284126
- LEF1: ExTRI2; PMID 26872378
- LFNG: ExTRI2; PMID 11262239
- LGALS3: ExTRI2; PMID 31127200
- LGMN: ExTRI2 (2 up, 0 down); PMID 34412639
- LPAR1: ExTRI2; PMID 36646968
- LTF: ExTRI2; PMID 34659251
- MANF: ExTRI2; PMID 30760285
- MAOA: ExTRI2 (3 up, 0 down); PMID 22045496, 21373759, 36711965, 25604428
- MAPK1: ExTRI2 (2 up, 1 down); PMID 18367332, 15896720, 27143420
- MDK: ExTRI2; PMID 15896720
- MECP2: ExTRI2; PMID 35154497
- MIR206: ExTRI2; PMID 24604632
- MIR29A: ExTRI2; PMID 29386999
- MIR34A: ExTRI2 (3 up, 0 down); PMID 29378298, 28533191, 31548147
- MMP2: ExTRI2 (4 up, 0 down); PMID 21376707, 34483143, 17065436
- MMP9: ExTRI2 (4 up, 1 down); PMID 34483143, 31849963, 20847451, 24962158, 17065436
- MPO: ExTRI2; PMID 35331340
- MSR1 (macrophage scavenger receptor 1): ExTRI2; PMID 29246456
- MSTN: ExTRI2; PMID 29982981
- MTERF4: ExTRI2; PMID 27894840
- MTMR14 (myotubularin related protein 14): ExTRI2 (2 up, 0 down); PMID 31029679
- MTOR: ExTRI2 (2 up, 0 down); PMID 37907134, 23305067, 31245943
- MYLIP: ExTRI2; PMID 31964754
- NCAM1: ExTRI2; PMID 16006137, 34331969
- NCSTN: ExTRI2 (3 up, 0 down); PMID 12048259, 36075474, 14511111, 22140537, 12646573, 32395715, 30707393
- NFATC2 (nuclear factor of activated T cells 2): ExTRI2; PMID 36075474
- NFATC4: ExTRI2; PMID 25663301
- NFKBIB: ExTRI2; PMID 35626688
- NLRP1: ExTRI2; PMID 34106880
- NOG: ExTRI2; PMID 19463786
- NOS2: ExTRI2 (2 up, 1 down); PMID 26010758, 29254100, 32867800, 33269098, 14743455
- NOTCH1: ExTRI2 (6 up, 3 down); PMID 30161272, 9153393, 11408475, 24093083, 22353755, 12960155, 10366748, 14502086 and 5 more
- NOTCH2: ExTRI2; PMID 30161272
- NOTCH3: ExTRI2; PMID 30161272
- NPC1: ExTRI2; PMID 20497909
- NPTXR: ExTRI2; PMID 25449907
- NQO1: ExTRI2 (2 up, 1 down); PMID 37284249, 29100982, 36281795, 22984577, 36158543
- NR4A1: ExTRI2; PMID 30591936
- NRN1: ExTRI2; PMID 32626916, 26423933
- NTSR1: ExTRI2; PMID 19012753
- NUCLEOLIN: ExTRI2; PMID 30257240, 28695061
- NUP62 (nucleoporin 62): ExTRI2 (2 up, 0 down); PMID 23794287, 32893437
- OCLN: ExTRI2; PMID 29571873
- ORMDL1: ExTRI2; PMID 17928364
- PARP16: ExTRI2; PMID 37163422
- PC: ExTRI2; PMID 24625793
- PDE5A (phosphodiesterase 5A): ExTRI2; PMID 24513083
- PDGFRB: ExTRI2; PMID 35695802
- PEA15: ExTRI2 (3 up, 0 down); PMID 25108202
- PFKFB3: ExTRI2, GOA (2 up, 0 down); PMID 29061364
- PLA2G6: ExTRI2; PMID 32084555
- PM20D1: ExTRI2; PMID 29736028
- PML: ExTRI2; PMID 23306558
- PPHLN1: ExTRI2; PMID 15617678
- PPM1F: ExTRI2; PMID 35709892
- PRICKLE2: ExTRI2; PMID 33015060
- PRKCA: ExTRI2 (2 up, 0 down); PMID 17437536
- PRKCG: ExTRI2; PMID 17437536
- PRLR: ExTRI2; PMID 25809804
- PSENEN: ExTRI2 (4 up, 1 down); PMID 19889971, 15035625, 12198112, 25736404, 22140537, 15711015, 15953349
- PSMB9: ExTRI2; PMID 37568045
- PTAFR: ExTRI2; PMID 35572136
- PTEN: GOA
- PTGES (prostaglandin E synthase): ExTRI2; PMID 27015117, 31143112
- PTGS2: ExTRI2 (2 up, 0 down); PMID 26010758, 36261293
- PTK2B: ExTRI2 (2 up, 0 down); PMID 11746362, 35634664
- PTPN1: ExTRI2; PMID 21538175
- RBFOX3: ExTRI2 (2 up, 0 down); PMID 33300254, 33425209
- RBPJ: ExTRI2 (2 up, 1 down); PMID 22302987, 11245918
- RHOA: ExTRI2; PMID 30852720
- RIN3: ExTRI2 (3 up, 0 down); PMID 32552912
- RNU1-1 (RNA, U1 small nuclear 1): ExTRI2 (4 up, 0 down); PMID 28577205, 29098922, 33450722
- RTN4R: ExTRI2; PMID 34821024, 32331528
- RYR1: ExTRI2 (3 up, 0 down); PMID 17709274
- S100A6: ExTRI2 (2 up, 0 down); PMID 15590066, 31440382
- S100A9: ExTRI2; PMID 23223301
- S100B: ExTRI2; PMID 26264859
- SCN5A: ExTRI2; PMID 36871860
- SELE: ExTRI2; PMID 32293531
- SENP1: ExTRI2; PMID 34695453
- SERPINE1: ExTRI2; PMID 19604604
- SFTPB: ExTRI2; PMID 24462774
- SH3BP5: ExTRI2; PMID 33441550
- SHANK1: ExTRI2; PMID 22997831
- SLC11A2: ExTRI2 (2 up, 0 down); PMID 25575693, 19679638
- SLC17A7: ExTRI2; PMID 30472734
- SLC1A1: ExTRI2 (2 up, 0 down); PMID 15009636
- SLC1A2: ExTRI2 (6 up, 1 down); PMID 33132901, 37986905, 30452416
- SLC22A2: ExTRI2; PMID 30825461
- SLC22A8: ExTRI2; PMID 30825461
- SLC2A1: ExTRI2 (2 up, 0 down); PMID 17916337, 30957587
- SLC2A12: ExTRI2; PMID 31473905
- SLC2A4: ExTRI2; PMID 31647947
- SLC30A3: ExTRI2 (2 up, 0 down); PMID 20164588
- SLC38A1: ExTRI2 (2 up, 0 down); PMID 34153453
- SLC38A3: ExTRI2; PMID 30452416
- SLC6A3 (solute carrier family 6 member 3): ExTRI2; PMID 27344237
- SLC7A11 (solute carrier family 7 member 11): ExTRI2 (3 up, 0 down); PMID 33132901
- SMO: ExTRI2; PMID 29807798
- SMOX (spermine oxidase): ExTRI2; PMID 30006473
- SMPD2: ExTRI2; PMID 36453415
- SNAI1: ExTRI2; PMID 27237097
- SOD1: ExTRI2 (2 up, 0 down); PMID 21239495, 30878614
- SORT1: ExTRI2 (2 up, 1 down); PMID 34781973, 29056359
- SPP1: ExTRI2; PMID 33934399
- SREBF2: ExTRI2; PMID 28220046
- ST3GAL5: ExTRI2; PMID 36902054
- STIM2: ExTRI2; PMID 19111578
- SUMO1: ExTRI2; PMID 34695453
- SV2A: ExTRI2; PMID 33258040, 36846134
- SYK: ExTRI2; PMID 28877763
- SYN1: ExTRI2; PMID 27904493
- SYP: ExTRI2 (8 up, 0 down); PMID 27904493, 28852940, 27439903, 34827486, 28779977, 11978814, 32003387, 32333537 and 1 more
- SYT1: ExTRI2; PMID 35570485
- TARDBP: ExTRI2; PMID 34090937
- TCF3: ExTRI2; PMID 2976011
- TCF7L2: ExTRI2 (2 up, 0 down); PMID 11504726
- TDG: ExTRI2; PMID 36871860
- TFEB: ExTRI2 (2 up, 0 down); PMID 30158533, 25152362
- TFRC: ExTRI2; PMID 34953963
- THRSP: ExTRI2 (4 up, 0 down); PMID 1460016, 7938043, 2341405
- TIPE2 (TNF alpha induced protein 8 like 2): ExTRI2; PMID 31286344
- TJP1: ExTRI2 (3 up, 2 down); PMID 29571873, 32256685, 35880271, 34127651
- TLR1: ExTRI2; PMID 34162168
- TLR2: ExTRI2; PMID 34162168
- TLR4: ExTRI2 (2 up, 0 down); PMID 32508567, 30756214
- TMSB4Y: ExTRI2; PMID 34183019
- TNF: ExTRI2 (5 up, 2 down); PMID 29899688, 36398842, 34526443, 22673542, 23578460, 12230303, 38098004
- TNFAIP1: ExTRI2 (2 up, 0 down); PMID 33159672
- TNFRSF11B: ExTRI2; PMID 18297084
- TNS2: ExTRI2; PMID 21809590
- TP73: ExTRI2; PMID 22196765
- TPH2: ExTRI2; PMID 36711965
- TREM2 (triggering receptor expressed on myeloid cells 2): ExTRI2 (4 up, 2 down); PMID 27662313, 30756214, 32894243, 34187891, 29611543, 34959070, 34991033
- TREML2: ExTRI2; PMID 35900442
- TRPA1: ExTRI2; PMID 27121378
- TSPO: ExTRI2; PMID 33132817
- TXNIP: ExTRI2 (3 up, 1 down); PMID 31561358, 34500775, 37172394
- UBC: ExTRI2; PMID 19289467
- UBE2I: ExTRI2 (2 up, 0 down); PMID 28150190
- USP10: ExTRI2; PMID 35987808
- UVRAG: ExTRI2; PMID 29237927
- VDAC1: ExTRI2; PMID 33761858
- VEGFA: ExTRI2; PMID 22232015
- WDR55: ExTRI2 (3 up, 0 down); PMID 14769206
- WWC1: ExTRI2; PMID 29526515
- YTHDF1: ExTRI2; PMID 35356237
- ZHX2: ExTRI2; PMID 15896720

Repressed targets (139):
- ELK1 (ETS transcription factor ELK1): ExTRI2; PMID 15896720
- CCND1 (cyclin D1): ExTRI2 (0 up, 3 down); PMID 11266469, 32046730, 18466334
- RUNX3 (RUNX family transcription factor 3): ExTRI2; PMID 19351720
- PLN (phospholamban): ExTRI2 (0 up, 2 down); PMID 28753475, 19551139
- CAST (calpastatin): ExTRI2; PMID 30909245
- RYR3 (ryanodine receptor 3): ExTRI2; PMID 28753475
- NTRK2 (neurotrophic receptor tyrosine kinase 2): ExTRI2 (2 up, 4 down); PMID 22475621, 29931895, 9856475, 23900282
- LDLR (low density lipoprotein receptor): ExTRI2; PMID 37142180
- ATP2A3 (ATPase sarcoplasmic/endoplasmic reticulum Ca2+ transporting 3): ExTRI2; PMID 28753475
- NGF (nerve growth factor): ExTRI2 (1 up, 1 down); PMID 24356899, 24846616, 37285833, 25797218
- HIF1A (hypoxia inducible factor 1 subunit alpha): ExTRI2 (8 up, 2 down); PMID 20863403, 23603149, 12531515, 28271615
- PCCB (propionyl-CoA carboxylase subunit beta): ExTRI2 (0 up, 2 down); PMID 37988184
- MCU (mitochondrial calcium uniporter): ExTRI2 (1 up, 1 down); PMID 35607377, 36319095
- NFASC (neurofascin): ExTRI2 (0 up, 2 down); PMID 37988184
- NOS3 (nitric oxide synthase 3): ExTRI2; PMID 36681355
- TUFM (Tu translation elongation factor, mitochondrial): ExTRI2 (0 up, 2 down); PMID 33774866
- SDC1 (syndecan 1): ExTRI2; PMID 34100423
- NEFL (neurofilament light chain): ExTRI2; PMID 36205809
- CASP12 (caspase 12 (gene/pseudogene)): ExTRI2; PMID 12460542
- VLDLR (very low density lipoprotein receptor): ExTRI2; PMID 18729224, 37142180
- CPT1A (carnitine palmitoyltransferase 1A): ExTRI2; PMID 30453390
- RER1 (retention in endoplasmic reticulum sorting receptor 1): ExTRI2 (0 up, 2 down); PMID 37494768
- LPL (lipoprotein lipase): ExTRI2 (1 up, 2 down); PMID 29386999
- CALB1 (calbindin 1): ExTRI2; PMID 20399254, 18583063

Regulator: PSEN1 (presenilin 1)
